A KEGG BRITE hierarchy (part 4 of 34)

## 1. Oxidoreductase reactions
      R02260 (S)-Lactaldehyde + NADP+  Methylglyoxal + NADPH + H+
    1.2.1.50
      R10549 Long-chain aldehyde + [Protein]-L-cysteine + NADP+  [Protein]-S-(long-chain-acyl)-L-cysteine + NADPH + H+
      R02620 Long-chain aldehyde + CoA + NADP+  Long-chain acyl-CoA + NADPH + H+
    1.2.1.51
      R00210 Pyruvate + CoA + NADP+  Acetyl-CoA + CO2 + NADPH + H+
    1.2.1.53
      R02695 4-Hydroxyphenylacetaldehyde + NAD+ + H2O  4-Hydroxyphenylacetate + NADH + H+
    1.2.1.54
      R03177 4-Guanidinobutanal + NAD+ + H2O  4-Guanidinobutanoate + NADH + H+
    1.2.1.57
      R01172 Butanal + CoA + NAD+  Butanoyl-CoA + NADH + H+
      R01173 Butanal + CoA + NADP+  Butanoyl-CoA + NADPH + H+
    1.2.1.58
      R02450 alpha-Oxo-benzeneacetic acid + CoA + NAD+  Benzoyl-CoA + CO2 + NADH + H+
    1.2.1.59
      R01061 D-Glyceraldehyde 3-phosphate + Orthophosphate + NAD+  3-Phospho-D-glyceroyl phosphate + NADH + H+
      R01063 D-Glyceraldehyde 3-phosphate + Orthophosphate + NADP+  3-Phospho-D-glyceroyl phosphate + NADPH + H+
    1.2.1.60
      R04418 2-Hydroxy-5-carboxymethylmuconate semialdehyde + NAD+ + H2O  5-Carboxymethyl-2-hydroxymuconate + NADH + H+
    1.2.1.61
      R05236 cis,cis-4-Hydroxymuconic semialdehyde + NAD+ + H2O  2-Maleylacetate + NADH + H+
    1.2.1.62
      R05272 4-Sulfobenzaldehyde + NAD+ + H2O  4-Sulfobenzoate + NADH + H+
    1.2.1.63
      R05099 Adipate semialdehyde + NADP+ + H2O  Adipate + NADPH + H+
    1.2.1.64
      R01293 4-Hydroxybenzaldehyde + NAD+ + H2O  4-Hydroxybenzoate + NADH + H+
      R07667 3-Hydroxybenzaldehyde + NAD+ + H2O  3-Hydroxybenzoate + NADH + H+
    1.2.1.65
      R02941 Salicylaldehyde + NAD+ + H2O  Salicylate + NADH + H+
    1.2.1.67
      R05699 4-Hydroxy-3-methoxy-benzaldehyde + NAD+ + H2O  Vanillate + NADH + H+
    1.2.1.68
      R05700 Coniferyl aldehyde + H2O + NAD+  Ferulate + NADH + H+
      R05701 Coniferyl aldehyde + H2O + NADP+  Ferulate + NADPH + H+
      R07441 Sinapoyl aldehyde + NAD+ + H2O  Sinapate + NADH + H+
      R07442 Sinapoyl aldehyde + NADP+ + H2O  Sinapate + NADPH + H+
    1.2.1.69
      R07156 Fluoroacetaldehyde + NAD+ + H2O  Fluoroacetate + NADH + H+
    1.2.1.70
      R04109 L-Glutamyl-tRNA(Glu) + NADPH + H+  (S)-4-Amino-5-oxopentanoate + tRNA(Glu) + NADP+
    1.2.1.71
      R05049 N-Succinyl-L-glutamate 5-semialdehyde + NAD+ + H2O  N-Succinyl-L-glutamate + NADH + H+
    1.2.1.72
      R01825 D-Erythrose 4-phosphate + NAD+ + H2O  4-Phospho-D-erythronate + NADH + H+
    1.2.1.73
      R06980 Sulfoacetaldehyde + NAD+ + H2O  Sulfoacetate + NADH + H+
    1.2.1.74
      R06357 Abietal + H2O + NAD+  Abietate + NADH + 2 H+
    1.2.1.75
      R00740 3-Oxopropanoate + CoA + NADP+  Malonyl-CoA + NADPH + H+
    1.2.1.76
      R09280 Succinyl-CoA + NADPH + H+  Succinate semialdehyde + NADP+ + CoA
    1.2.1.77
      R09554 3,4-Didehydroadipyl-CoA semialdehyde + NADP+ + H2O  3,4-Didehydroadipyl-CoA + NADPH + H+
    1.2.1.78
      R05643 2-Carboxybenzaldehyde + NAD+ + H2O  Phthalate + NADH + H+
    1.2.1.79
      R00714 Succinate semialdehyde + NADP+ + H2O  Succinate + NADPH + H+
    1.2.1.80
      R09484 Long-chain aldehyde + Acyl-carrier protein + NAD+  Long-chain acyl-[acyl-carrier protein] + NADH + H+
      R09485 Long-chain aldehyde + Acyl-carrier protein + NADP+  Long-chain acyl-[acyl-carrier protein] + NADPH + H+
    1.2.1.81
      R09557 Sulfoacetaldehyde + CoA + NADP+  Sulfoacetyl-CoA + NADPH + H+
    1.2.1.82
      R09783 4'-Apo-beta,psi-caroten-4'-al + NAD+ + H2O  Neurosporaxanthin + NADH + H+
    1.2.1.83
      R10105 4-Oxo-1-(3-pyridyl)-1-butanone + NADP+ + H2O  3-Succinoylpyridine + NADPH + H+
    1.2.1.84
      R10104 Long-chain acyl-CoA + 2 NADPH + 2 H+  Long-chain alcohol + 2 NADP+ + CoA
      R09470 Long-chain acyl-CoA + 2 NADPH + 2 H+  Primary alcohol + 2 NADP+ + CoA
    1.2.1.85
      R02762 2-Hydroxymuconate semialdehyde + NAD+ + H2O  2-Hydroxymuconate + NADH + H+
      R05353 2-Hydroxy-5-methyl-cis,cis-muconic semialdehyde + NAD+ + H2O  2-Hydroxy-5-methyl-cis,cis-muconate + NADH + H+
    1.2.1.86
      R08086 Geranial + NAD+ + H2O  Geranic acid + NADH + H+
    1.2.1.87
      R09097 Propanal + NAD+ + CoA  Propanoyl-CoA + NADH + H+
      R01172 Butanal + CoA + NAD+  Butanoyl-CoA + NADH + H+
    1.2.1.88
      R00245 L-Glutamate 5-semialdehyde + NAD+ + H2O  L-Glutamate + NADH + H+
      R00707 (S)-1-Pyrroline-5-carboxylate + NAD+ + 2 H2O  L-Glutamate + NADH + H+
      R00708 (S)-1-Pyrroline-5-carboxylate + NADP+ + 2 H2O  L-Glutamate + NADPH + H+
      R04444 L-1-Pyrroline-3-hydroxy-5-carboxylate + NAD+ + 2 H2O  L-erythro-4-Hydroxyglutamate + NADH + H+
      R04445 L-1-Pyrroline-3-hydroxy-5-carboxylate + NADP+ + 2 H2O  L-erythro-4-Hydroxyglutamate + NADPH + H+
      R05051 L-erythro-4-Hydroxyglutamate + NADH + H+  L-4-Hydroxyglutamate semialdehyde + NAD+ + H2O
      R13148 L-Glutamate 5-semialdehyde + NADP+ + H2O  L-Glutamate + NADPH + H+
    1.2.1.89
      R10615 D-Glyceraldehyde + NADP+ + H2O  D-Glycerate + NADPH + H+
    1.2.1.90
      R01058 D-Glyceraldehyde 3-phosphate + NADP+ + H2O  3-Phospho-D-glycerate + NADPH + H+
      R10860 D-Glyceraldehyde 3-phosphate + NAD+ + H2O  3-Phospho-D-glycerate + NADH + H+
    1.2.1.91
      R09820 3-Oxo-5,6-dehydrosuberyl-CoA semialdehyde + NADP+ + H2O  3-Oxo-5,6-dehydrosuberyl-CoA + NADPH + H+
    1.2.1.92
      R10861 3,6-Anhydro-alpha-L-galactopyranose + NAD+ + H2O  3,6-Anhydro-L-galactonate + NADH + H+
      R10862 3,6-Anhydro-alpha-L-galactopyranose + NADP+ + H2O  3,6-Anhydro-L-galactonate + NADPH + H+
    1.2.1.95
      R11679 L-2-Aminoadipate 6-semialdehyde + NADP+ + AMP + Diphosphate  L-2-Aminoadipate + NADPH + H+ + ATP
      R03098 L-2-Aminoadipate + ATP  L-2-Aminoadipate adenylate + Diphosphate
      R04390 alpha-Aminoadipoyl-S-acyl enzyme + NADPH + H+  L-2-Aminoadipate 6-semialdehyde + Holo-Lys2 + NADP+
      R04863 L-2-Aminoadipate adenylate + Holo-Lys2  alpha-Aminoadipoyl-S-acyl enzyme + AMP
    1.2.1.96
      R01294 4-Hydroxybenzaldehyde + NADP+ + H2O  4-Hydroxybenzoate + NADPH + H+
      R11195 4-Hydroxy-3-methylbenzaldehyde + NADP+ + H2O  4-Hydroxy-3-methylbenzoate + NADPH + H+
    1.2.1.97
      R11677 (2S)-3-Sulfolactaldehyde + NAD+ + H2O  (S)-3-Sulfolactate + NADH + H+
      R11678 (2S)-3-Sulfolactaldehyde + NADP+ + H2O  (S)-3-Sulfolactate + NADPH + H+
    1.2.1.98
      R11350 2-Hydroxy-2-methylpropanal + NAD+ + H2O  2-Hydroxy-2-methylpropanoate + NADH + H+
    1.2.1.99
      R07417 gamma-Glutamyl-gamma-aminobutyraldehyde + NAD+ + H2O  4-(L-gamma-Glutamylamino)butanoate + NADH + H+
      R07418 gamma-Glutamyl-gamma-aminobutyraldehyde + NADP+ + H2O  4-(L-gamma-Glutamylamino)butanoate + NADPH + H+
    1.2.1.100
      R04524 3-Hydroxy-2-methylpyridine-4,5-dicarboxylate + NADH + H+  2-Methyl-3-hydroxy-5-formylpyridine-4-carboxylate + H2O + NAD+
    1.2.1.101
      R12235 L-Tyrosinal + NADP+ + AMP + Diphosphate  L-Tyrosine + NADPH + H+ + ATP
    1.2.1.102
      R12265 Isopyridoxal + NAD+ + H2O  3-Hydroxy-4-hydroxymethyl-2-methylpyridine-5-carboxylate + NADH + H+
    1.2.1.103
      R09777 LysW-gamma-L-alpha-aminoadipyl 6-phosphate + NADPH + H+  LysW-gamma-L-alpha-aminoadipate 6-semialdehyde + NADP+ + Orthophosphate
    1.2.1.104
      R00209 Pyruvate + CoA + NAD+  Acetyl-CoA + CO2 + NADH + H+
    1.2.1.105
      R08549 2-Oxoglutarate + CoA + NAD+  Succinyl-CoA + CO2 + NADH + H+
    1.2.1.106
      R10931 LysW-L-glutamyl 5-phosphate + NADPH + H+  LysW-L-glutamate 5-semialdehyde + NADP+ + Orthophosphate
    1.2.1.107
      R12785 D-Glyceraldehyde 3-phosphate + Arsenate ion + NAD+  1-Arsono-3-phospho-D-glycerate + NADH
    1.2.1.108
      R13539 Long-chain acyl-CoA + 2 NADH + 2 H+  Long-chain alcohol + 2 NAD+ + CoA
    1.2.1.-
      R00711 Acetaldehyde + NADP+ + H2O  Acetate + NADPH + H+
      R01933 2-Oxoadipate + CoA + NAD+  Glutaryl-CoA + CO2 + NADH + H+
      R02549 4-Aminobutyraldehyde + NAD+ + H2O  4-Aminobutanoate + NADH + H+
      R02620 Long-chain aldehyde + CoA + NADP+  Long-chain acyl-CoA + NADPH + H+
      R02941 Salicylaldehyde + NAD+ + H2O  Salicylate + NADH + H+
      R03381 (S)-Methylmalonate semialdehyde + CoA + NAD+  (R)-Methylmalonyl-CoA + NADH + H+
      R04251 Phosphonoacetaldehyde + NAD+ + H2O  Phosphonoacetate + NADH + H+
      R04916 5-(2'-Formylethyl)-4,6-dihydroxypicolinate + NAD+ + H2O  5-(2'-Carboxyethyl)-4,6-dihydroxypicolinate + NADH + H+
      R04917 5-(2'-Formylethyl)-4,6-dihydroxypicolinate + NADP+ + H2O  5-(2'-Carboxyethyl)-4,6-dihydroxypicolinate + NADPH + H+
      R05307 Formaldehyde + Mycothiol + NAD+  S-Formylmycothiol + NADH + H+
      R05649 1-Hydroxy-2-naphthaldehyde + NAD+ + H2O  1-Hydroxy-2-naphthoate + NADH + H+
      R06407 (Z)-2-Methyl-5-isopropylhexa-2,5-dienal + NAD+ + H2O  cis-2-Methyl-5-isopropylhexa-2,5-dienoic acid + NADH + H+
      R06408 trans-2-Methyl-5-isopropylhexa-2,5-dienal + NAD+ + H2O  trans-2-Methyl-5-isopropylhexa-2,5-dienoic acid + NADH + H+
      R06914 3-Methylsalicylaldehyde + NAD+ + H2O  3-Methylsalicylate + NADH + H+
      R06918 1-Naphthaldehyde + NAD+ + H2O  1-Naphthoic acid + NADH + H+
      R06928 2-Naphthaldehyde + NAD+ + H2O  2-Naphthoic acid + NADH + H+
      R06935 4-Hydroxymethylsalicylaldehyde + NAD+ + H2O  4-Hydroxymethylsalicylate + NADH + H+
      R08087 (R)-(+)-Citronellal + NAD+ + H2O  Citronellate + NADH + H+
      R08096 (S)-(-)-Citronellal + NAD+ + H2O  Citronellate + NADH + H+
      R09805 L-Aspartate 4-semialdehyde + NAD+ + H2O  L-Aspartate + NADH + H+
      R10982 5-Oxopentanoate + NADP+ + H2O  Glutarate + NADPH + H+
      R11768 2,5-Dioxopentanoate + NAD+ + H2O  2-Oxoglutarate + NADH + H+
      R13565 Sulfoacetaldehyde + NAD+ + CoA  Sulfoacetyl-CoA + NADH + H+
      R13573 3-Oxopropane-1-sulfonate + CoA + NAD+  3-Sulfopropionyl-CoA + NADH + H+
  1.2.2 With a cytochrome as acceptor
    1.2.2.1
      R03146 Formate + 2 Ferricytochrome b1  CO2 + 2 Ferrocytochrome b1 + 2 H+
  1.2.3 With oxygen as acceptor
    1.2.3.1
      R00635 Aldehyde + Oxygen + H2O  Carboxylate + Hydrogen peroxide
      R01709 Pyridoxal + Oxygen + H2O  4-Pyridoxate + Hydrogen peroxide
      R02125 Retinal + Oxygen + H2O  Retinoate + Hydrogen peroxide
      R02657 2,5-Dihydroxybenzoate + Hydrogen peroxide  Gentisate aldehyde + Oxygen + H2O
      R03871 Methylmalonate + Hydrogen peroxide  (S)-Methylmalonate semialdehyde + Oxygen + H2O
      R04085 1-Methylnicotinamide + Oxygen + H2O  N1-Methyl-4-pyridone-5-carboxamide + Hydrogen peroxide + H+
      R04904 5-Hydroxyindoleacetaldehyde + Oxygen + H2O  5-Hydroxyindoleacetate + Hydrogen peroxide
      R08349 Citalopram aldehyde + H2O + Oxygen  Citalopram propionic acid + Hydrogen peroxide
      R08384 9-cis-Retinal + Oxygen + H2O  9-cis-Retinoic acid + Hydrogen peroxide
      R08408 1-Methylnicotinamide + Oxygen + H2O  N1-Methyl-2-pyridone-5-carboxamide + Hydrogen peroxide + H+
    1.2.3.3
      R00207 Pyruvate + Orthophosphate + Oxygen  Acetyl phosphate + Hydrogen peroxide + CO2
    1.2.3.4
      R00273 Oxalate + Oxygen  Hydrogen peroxide + 2 CO2
    1.2.3.5
      R00466 Glyoxylate + Oxygen + H2O  Oxalate + Hydrogen peroxide
    1.2.3.6
      R00211 Pyruvate + CoA + Oxygen  Hydrogen peroxide + Acetyl-CoA + CO2
    1.2.3.7
      R02681 Indole-3-acetaldehyde + Oxygen + H2O  Indole-3-acetate + Hydrogen peroxide
    1.2.3.8
      R01709 Pyridoxal + Oxygen + H2O  4-Pyridoxate + Hydrogen peroxide
    1.2.3.9
      R01489 Aromatic aldehyde + Oxygen + H2O  Aromatic acid + Hydrogen peroxide
      R05273 Vanillate + NAD+ + H2O  4-Hydroxy-3-methoxy-benzaldehyde + Oxygen + NADH + H+
    1.2.3.13
      R00042 2 3-(4-Hydroxyphenyl)pyruvate + Oxygen  2 4-Hydroxyphenylacetate + 2 CO2
    1.2.3.14
      R06957 Abscisic aldehyde + H2O + Oxygen  Abscisate + Hydrogen peroxide
    1.2.3.15
      R11351 Glyoxal + H2O + Oxygen  Glyoxylate + Hydrogen peroxide
      R11352 Methylglyoxal + H2O + Oxygen  Pyruvate + Hydrogen peroxide
    1.2.3.-
      R00993 2-Oxobutanoate + Orthophosphate + Oxygen  Propanoyl phosphate + CO2 + Hydrogen peroxide
      R06924 3-Formylsalicylic acid + Oxygen + H2O  2-Hydroxyisophthalic acid + Hydrogen peroxide
  1.2.4 With a disulfide as acceptor
    1.2.4.1
      R01699 Pyruvate + Enzyme N6-(lipoyl)lysine  [Dihydrolipoyllysine-residue acetyltransferase] S-acetyldihydrolipoyllysine + CO2
      R00014 Pyruvate + Thiamin diphosphate  2-(alpha-Hydroxyethyl)thiamine diphosphate + CO2
      R03270 2-(alpha-Hydroxyethyl)thiamine diphosphate + Enzyme N6-(lipoyl)lysine  [Dihydrolipoyllysine-residue acetyltransferase] S-acetyldihydrolipoyllysine + Thiamin diphosphate
    1.2.4.2
      R01700 2-Oxoglutarate + Enzyme N6-(lipoyl)lysine  [Dihydrolipoyllysine-residue succinyltransferase] S-succinyldihydrolipoyllysine + CO2
      R00621 2-Oxoglutarate + Thiamin diphosphate  3-Carboxy-1-hydroxypropyl-ThPP + CO2
      R03316 3-Carboxy-1-hydroxypropyl-ThPP + Enzyme N6-(lipoyl)lysine  [Dihydrolipoyllysine-residue succinyltransferase] S-succinyldihydrolipoyllysine + Thiamin diphosphate
    1.2.4.4
      R01701 3-Methyl-2-oxobutanoic acid + Enzyme N6-(lipoyl)lysine  [Dihydrolipoyllysine-residue (2-methylpropanoyl)transferase] S-(2-methylpropanoyl)dihydrolipoyllysine + CO2
      R01702 4-Methyl-2-oxopentanoate + Enzyme N6-(lipoyl)lysine  [Dihydrolipoyllysine-residue (2-methylpropanoyl)transferase] S-(3-methylbutanoyl)dihydrolipoyllysine + CO2
      R04225 (S)-3-Methyl-2-oxopentanoic acid + Enzyme N6-(lipoyl)lysine  [Dihydrolipoyllysine-residue (2-methylpropanoyl)transferase] S-(2-methylbutanoyl)dihydrolipoyllysine + CO2
      R07599 3-Methyl-2-oxobutanoic acid + Thiamin diphosphate  2-Methyl-1-hydroxypropyl-ThPP + CO2
      R07600 2-Methyl-1-hydroxypropyl-ThPP + Enzyme N6-(lipoyl)lysine  [Dihydrolipoyllysine-residue (2-methylpropanoyl)transferase] S-(2-methylpropanoyl)dihydrolipoyllysine + Thiamin diphosphate
      R07601 4-Methyl-2-oxopentanoate + Thiamin diphosphate  3-Methyl-1-hydroxybutyl-ThPP + CO2
      R07602 3-Methyl-1-hydroxybutyl-ThPP + Enzyme N6-(lipoyl)lysine  [Dihydrolipoyllysine-residue (2-methylpropanoyl)transferase] S-(3-methylbutanoyl)dihydrolipoyllysine + Thiamin diphosphate
      R07603 (S)-3-Methyl-2-oxopentanoic acid + Thiamin diphosphate  2-Methyl-1-hydroxybutyl-ThPP + CO2
      R07604 2-Methyl-1-hydroxybutyl-ThPP + Enzyme N6-(lipoyl)lysine  [Dihydrolipoyllysine-residue (2-methylpropanoyl)transferase] S-(2-methylbutanoyl)dihydrolipoyllysine + Thiamin diphosphate
      R10996 2-Oxobutanoate + Thiamin diphosphate  2-(alpha-Hydroxypropyl)thiamine diphosphate + CO2
      R10997 2-(alpha-Hydroxypropyl)thiamine diphosphate + Enzyme N6-(lipoyl)lysine  Enzyme N6-(S-propyldihydrolipoyl)lysine + Thiamin diphosphate
    1.2.4.-
      R01940 2-Oxoadipate + Enzyme N6-(lipoyl)lysine  [Dihydrolipoyllysine-residue succinyltransferase] S-glutaryldihydrolipoyllysine + CO2
      R04142 5-Acetamidopentanoate + NADH + H+ + CO2  6-Acetamido-2-oxohexanoate + NAD+ + H2O
      R13166 2-Oxoadipate + Thiamin diphosphate  4-Carboxy-1-hydroxybutyryl-ThPP + CO2
      R13167 4-Carboxy-1-hydroxybutyryl-ThPP + Enzyme N6-(lipoyl)lysine  [Dihydrolipoyllysine-residue succinyltransferase] S-glutaryldihydrolipoyllysine + Thiamin diphosphate
  1.2.5 With a quinone or similar compound as acceptor
    1.2.5.1
      R03145 Pyruvate + Ubiquinone + H2O  Acetate + Ubiquinol + CO2
    1.2.5.2
      R10911 Aldehyde + Quinone + H2O  Carboxylate + Hydroquinone
      R01019 PQQ + Acetaldehyde + H2O  PQQH2 + Acetate
      R03535 PQQH2 + Propynoate  2-Propynal + PQQ + H2O
      R10912 Aldehyde + Quinone + H2O  Fatty acid + Hydroquinone
    1.2.5.3
      R11168 CO + Quinone + H2O  CO2 + Hydroquinone
  1.2.7 With an iron-sulfur protein as acceptor
    1.2.7.1
      R01196 2 Reduced ferredoxin + Acetyl-CoA + CO2 + 2 H+  2 Oxidized ferredoxin + Pyruvate + CoA
      R01199 2 Oxidized ferredoxin + 2-Oxobutanoate + CoA  2 Reduced ferredoxin + Propanoyl-CoA + CO2 + 2 H+
      R08034 2,4-Diamino-6-nitrotoluene  2,4-Diamino-6-hydroxylaminotoluene
    1.2.7.3
      R01197 2 Reduced ferredoxin + Succinyl-CoA + CO2 + 2 H+  2 Oxidized ferredoxin + 2-Oxoglutarate + CoA
    1.2.7.4
      R07157 CO + H2O + 2 Oxidized ferredoxin  CO2 + 2 Reduced ferredoxin + 2 H+
      R08034 2,4-Diamino-6-nitrotoluene  2,4-Diamino-6-hydroxylaminotoluene
      R09317 Methyl-Co(III) corrinoid protein + CoA + CO2 + Reduced ferredoxin  Acetyl-CoA + Co(I) corrinoid protein + H2O + Oxidized ferredoxin
    1.2.7.5
      R07158 Aldehyde + H2O + 2 Oxidized ferredoxin  Carboxylate + 2 Reduced ferredoxin + 2 H+
      R08571 D-Glyceraldehyde + H2O + Oxidized ferredoxin  D-Glycerate + H+ + Reduced ferredoxin
    1.2.7.6
      R07159 D-Glyceraldehyde 3-phosphate + H2O + 2 Oxidized ferredoxin  3-Phospho-D-glycerate + 2 H+ + 2 Reduced ferredoxin
    1.2.7.7
      R07160 3-Methyl-2-oxobutanoic acid + CoA + 2 Oxidized ferredoxin  2-Methylpropanoyl-CoA + CO2 + 2 Reduced ferredoxin + H+
      R08566 4-Methyl-2-oxopentanoate + CoA + 2 Oxidized ferredoxin  3-Methylbutanoyl-CoA + CO2 + 2 Reduced ferredoxin + H+
      R08567 (S)-3-Methyl-2-oxopentanoic acid + CoA + 2 Oxidized ferredoxin  (S)-2-Methylbutanoyl-CoA + CO2 + 2 Reduced ferredoxin + H+
    1.2.7.8
      R07161 Indolepyruvate + CoA + Oxidized ferredoxin  S-2-(Indol-3-yl)acetyl-CoA + CO2 + Reduced ferredoxin
    1.2.7.10
      R09486 Oxalate + 2 Oxidized ferredoxin  2 CO2 + 2 Reduced ferredoxin + 2 H+
    1.2.7.11
      R10516 2-Oxo acid + CoA + 2 Oxidized ferredoxin  Acyl-CoA + CO2 + 2 Reduced ferredoxin + 2 H+
      R01196 2 Reduced ferredoxin + Acetyl-CoA + CO2 + 2 H+  2 Oxidized ferredoxin + Pyruvate + CoA
      R01197 2 Reduced ferredoxin + Succinyl-CoA + CO2 + 2 H+  2 Oxidized ferredoxin + 2-Oxoglutarate + CoA
    1.2.7.12
      R11743 Formylmethanofuran + 2 Oxidized ferredoxin + H2O  Methanofuran + 2 Reduced ferredoxin + CO2 + 2 H+
      R03015 Formylmethanofuran + 2 Oxidized ferredoxin + H2O  Methanofuran + 2 Reduced ferredoxin + CO2 + 2 H+
      R08060 Formylmethanofuran + H2O  Formate + Methanofuran
  1.2.8 With a flavin or flavoprotein as acceptor
    1.2.8.1
      R10866 Pyruvate + CoA + Oxidized flavodoxin  Acetyl-CoA + CO2 + Reduced flavodoxin
  1.2.98 With other, known, physiological acceptors
    1.2.98.1
      R00614 2 Formaldehyde + H2O  Formate + Methanol
  1.2.99 With unknown physiological acceptors
    1.2.99.6
      R00544 Aldehyde + Acceptor + H2O  Carboxylate + Reduced acceptor
      R00326 Acetaldehyde + Acceptor + H2O  Acetate + Reduced acceptor
      R00638 Aldehyde + Acceptor + H2O  Fatty acid + Reduced acceptor
    1.2.99.7
      R00544 Aldehyde + Acceptor + H2O  Carboxylate + Reduced acceptor
      R00638 Aldehyde + Acceptor + H2O  Fatty acid + Reduced acceptor
    1.2.99.8
      R10324 D-Glyceraldehyde + H2O + Acceptor  D-Glycerate + Reduced acceptor
    1.2.99.10
      R11913 4,4'-Diapolycopen-4-al + H2O + Acceptor  4,4'-Diapolycopen-4-oate + Reduced acceptor
      R11914 4,4'-Diapolycopenedial + 2 H2O + 2 Acceptor  4,4'-Diapolycopene-4,4'-dioate + 2 Reduced acceptor
    1.2.99.-
      R09728 4,4'-Diaponeurosporen-4-al + Reduced acceptor + Oxygen  4,4'-Diaponeurosporenic acid + Acceptor + H2O
  1.2.- Acting on the aldehyde or oxo group of donors
    1.2.-.-
      R05252 4-Chlorobenzoate  4-Chlorobenzaldehyde + H2O
      R06403 Myrtenal + H2O + Acceptor  Myrtenic acid + Reduced acceptor
      R09457 16-Oxopalmitate  Hexadecanedioate
      R09458 18-Oxooleate  Octadec-9-ene-1,18-dioic-acid
      R09459 22-Oxodocosanoate  Docosanedioate
1.3 Acting on the CH-CH group of donors
  1.3.1 With NAD+ or NADP+ as acceptor
    1.3.1.1
      R00977 5,6-Dihydrouracil + NAD+  Uracil + NADH + H+
      R01414 5,6-Dihydrothymine + NAD+  Thymine + NADH + H+
      R11026 (R)-5,6-Dihydrothymine + NAD+  Thymine + NADH + H+
    1.3.1.2
      R00978 5,6-Dihydrouracil + NADP+  Uracil + NADPH + H+
      R01415 (R)-5,6-Dihydrothymine + NADP+  Thymine + NADPH + H+
      R08226 5-FU + NADPH + H+  5,6-Dihydro-5-fluorouracil + NADP+
    1.3.1.3
      R13168 3-Oxo-5beta-steroid + NADP+  3-Oxo-Delta4-steroid + NADPH + H+
      R01835 5beta-Androstane-3,17-dione + NADP+  H+ + NADPH + Androstenedione
      R02219 Progesterone + NADPH + H+  5beta-Pregnane-3,20-dione + NADP+
      R02498 5beta-Dihydrotestosterone + NADP+  Testosterone + NADPH + H+
      R02609 5beta-Cholestan-3-one + NADP+  Cholest-4-en-3-one + NADPH + H+
      R02841 Dihydrocortisol + NADP+  Cortisol + NADPH + H+
      R02893 17alpha,21-Dihydroxy-5beta-pregnane-3,11,20-trione + NADP+  Cortisone + NADPH + H+
      R03713 11beta,21-Dihydroxy-3,20-oxo-5beta-pregnan-18-al + NADP+  Aldosterone + NADPH + H+
      R03850 11beta,21-Dihydroxy-5beta-pregnane-3,20-dione + NADP+  Corticosterone + NADPH + H+
      R04817 7alpha-Hydroxy-5beta-cholestan-3-one + NADP+  7alpha-Hydroxycholest-4-en-3-one + NADPH + H+
      R04823 7alpha,12alpha-Dihydroxy-5beta-cholestan-3-one + NADP+  4-Cholesten-7alpha,12alpha-diol-3-one + NADPH + H+
    1.3.1.5
      R03763 23,24-Dihydrocucurbitacin B + NAD+  Cucurbitacin B + NADH + H+
      R03764 23,24-Dihydrocucurbitacin B + NADP+  Cucurbitacin B + NADPH + H+
    1.3.1.6
      R00402 Succinate + NAD+  Fumarate + NADH + H+
    1.3.1.7
      R02544 meso-Tartaric acid + NAD+  Dihydroxyfumarate + NADH + H+
    1.3.1.8
      R00385 Acyl-CoA + NADP+  2,3-Dehydroacyl-CoA + NADPH + H+
      R01278 Palmitoyl-CoA + NADP+  trans-Hexadec-2-enoyl-CoA + NADPH + H+
      R03776 Octanoyl-CoA + NADP+  trans-Oct-2-enoyl-CoA + NADPH + H+
      R03856 Lauroyl-CoA + NADP+  2-trans-Dodecenoyl-CoA + NADPH + H+
      R03989 Tetradecanoyl-CoA + NADP+  trans-Tetradec-2-enoyl-CoA + NADPH + H+
      R04753 Decanoyl-CoA + NADP+  trans-Dec-2-enoyl-CoA + NADPH + H+
      R06985 trans-Hex-2-enoyl-CoA + NADPH + H+  Hexanoyl-CoA + NADP+
    1.3.1.9
      R01403 Acyl-[acyl-carrier protein] + NAD+  trans-2,3-Dehydroacyl-[acyl-carrier protein] + NADH + H+
      R04429 Butyryl-[acp] + NAD+  But-2-enoyl-[acyl-carrier protein] + NADH + H+
      R04724 Dodecanoyl-[acyl-carrier protein] + NAD+  trans-Dodec-2-enoyl-[acp] + NADH + H+
      R04955 Hexanoyl-[acp] + NAD+  trans-Hex-2-enoyl-[acp] + NADH + H+
      R04958 Octanoyl-[acp] + NAD+  trans-Oct-2-enoyl-[acp] + NADH + H+
      R04961 Decanoyl-[acp] + NAD+  trans-Dec-2-enoyl-[acp] + NADH + H+
      R04966 Tetradecanoyl-[acp] + NAD+  trans-Tetradec-2-enoyl-[acp] + NADH + H+
      R04969 Hexadecanoyl-[acp] + NAD+  trans-Hexadec-2-enoyl-[acp] + NADH + H+
      R07765 (2E)-Octadecenoyl-[acp] + NADH + H+  Octadecanoyl-[acyl-carrier protein] + NAD+
    1.3.1.10
      R01404 Acyl-[acyl-carrier protein] + NADP+  trans-2,3-Dehydroacyl-[acyl-carrier protein] + NADPH + H+
      R04430 Butyryl-[acp] + NADP+  But-2-enoyl-[acyl-carrier protein] + NADPH + H+
      R04725 Dodecanoyl-[acyl-carrier protein] + NADP+  trans-Dodec-2-enoyl-[acp] + NADPH + H+
      R04956 Hexanoyl-[acp] + NADP+  trans-Hex-2-enoyl-[acp] + NADPH + H+
      R04959 Octanoyl-[acp] + NADP+  trans-Oct-2-enoyl-[acp] + NADPH + H+
      R04962 Decanoyl-[acp] + NADP+  trans-Dec-2-enoyl-[acp] + NADPH + H+
      R04967 Tetradecanoyl-[acp] + NADP+  trans-Tetradec-2-enoyl-[acp] + NADPH + H+
      R04970 Hexadecanoyl-[acp] + NADP+  trans-Hexadec-2-enoyl-[acp] + NADPH + H+
      R10118 Enoylglutaryl-[acp] methyl ester + NADPH + H+  Glutaryl-[acp] methyl ester + NADP+
      R10122 Enoylpimeloyl-[acp] methyl ester + NADPH + H+  Pimeloyl-[acyl-carrier protein] methyl ester + NADP+
    1.3.1.11
      R03709 3-(2-Hydroxyphenyl)propanoate + NAD+  trans-2-Hydroxycinnamate + NADH + H+
    1.3.1.12
      R01728 Prephenate + NAD+  3-(4-Hydroxyphenyl)pyruvate + CO2 + NADH + H+
    1.3.1.13
      R01730 Prephenate + NADP+  3-(4-Hydroxyphenyl)pyruvate + CO2 + NADPH + H+
    1.3.1.14
      R01869 (S)-Dihydroorotate + NAD+  Orotate + H+ + NADH
    1.3.1.15
      R01866 (S)-Dihydroorotate + NADP+  Orotate + NADPH + H+
    1.3.1.16
      R03900 beta-Nitropropanoate + NADP+  3-Nitroacrylate + NADPH + H+
    1.3.1.17
      R03930 3-Methyloxindole + NADP+  3-Methyleneoxindole + NADPH + H+
    1.3.1.18
      R03251 7,8-Dihydro-7,8-dihydroxykynurenate + NAD+  7,8-Dihydroxykynurenate + NADH + H+
    1.3.1.19
      R00812 cis-1,2-Dihydrobenzene-1,2-diol + NAD+  Catechol + NADH + H+
      R04088 Toluene-cis-dihydrodiol + NAD+  2,3-Dihydroxytoluene + NADH + H+
      R05354 Styrene-cis-2,3-dihydrodiol + NAD+  3-Vinylcatechol + NADH + H+
      R07703 1,2-Dihydrophthalic acid + NAD+  Phthalate + NADH + H+
    1.3.1.20
      R00814 trans-1,2-Dihydrobenzene-1,2-diol + NADP+  Catechol + NADPH + H+
      R07015 1,2-Dihydronaphthalene-1,2-diol + NADP+  Naphthalene-1,2-diol + NADPH + H+
      R09420 4-(N-Nitrosomethylamino)-1-(3-pyridyl)-1-butanone + NADPH + H+  4-(Methylnitrosamino)-1-(3-pyridyl)-1-butanol + NADP+
    1.3.1.21
      R01456 Cholesterol + NADP+  7-Dehydrocholesterol + NADPH + H+
      R01451 Cholesterol + NAD+  7-Dehydrocholesterol + NADH + H+
      R07487 5-Dehydroavenasterol  Isofucosterol
      R07492 5-Dehydroepisterol  24-Methylenecholesterol
    1.3.1.22
      R13214 3-Oxo-5alpha-steroid + NADP+  3-Oxo-Delta4-steroid + NADPH + H+
      R02208 5alpha-Pregnane-3,20-dione + NADP+  Progesterone + NADPH + H+
      R02497 Dihydrotestosterone + NADP+  Testosterone + NADPH + H+
      R02610 5alpha-Cholestan-3-one + NADP+  Cholest-4-en-3-one + NADPH + H+
      R02892 4,5alpha-Dihydrocortisone + NADP+  Cortisone + NADPH + H+
      R07429 Campest-4-en-3-one + NADPH + H+  5alpha-Campestan-3-one + NADP+
      R07447 (22S)-22-Hydroxycampest-4-en-3-one + NADPH + H+  22alpha-Hydroxy-5alpha-campestan-3-one + NADP+
      R08954 11-Deoxycorticosterone + NADPH + H+  5alpha-Dihydrodeoxycorticosterone + NADP+
      R10242 5alpha-Androstane-3,17-dione + NADP+  Androstenedione + NADPH + H+
      R13215 5alpha-Pregnan-17alpha-ol-3,20-dione + NADP+  17alpha-Hydroxyprogesterone + NADPH + H+
    1.3.1.24
      R02391 Bilirubin + NAD+  Biliverdin + NADH + H+
      R02393 Bilirubin + NADP+  Biliverdin + NADPH + H+
    1.3.1.25
      R00813 (1R,6S)-1,6-Dihydroxycyclohexa-2,4-diene-1-carboxylate + NAD+  Catechol + NADH + CO2 + H+
      R08111 3-Fluorocyclohexadiene-cis,cis-1,2-diol-1-carboxylate + NAD+  3-Fluorocatechol + NADH + CO2 + H+
      R08112 5-Fluorocyclohexadiene-cis,cis-1,2-diol-1-carboxylate + NAD+  4-Fluorocatechol + NADH + CO2 + H+
      R08113 4-Fluorocyclohexadiene-cis,cis-1,2-diol-1-carboxylate + NAD+  4-Fluorocatechol + NADH + CO2 + H+
    1.3.1.27
      R02463 Hexadecanal + NADP+  Hexadecenal + NADPH + H+
    1.3.1.28
      R01505 (2S,3S)-2,3-Dihydro-2,3-dihydroxybenzoate + NAD+  2,3-Dihydroxybenzoate + NADH + H+
    1.3.1.29
      R04115 cis-1,2-Dihydronaphthalene-1,2-diol + NAD+  Naphthalene-1,2-diol + NADH + H+
      R06910 cis-1,2-Dihydroxy-1,2-dihydro-8-methylnaphthalene + NAD+  1,2-Dihydroxy-8-methylnaphthalene + NADH + H+
      R06931 cis-1,2-Dihydroxy-1,2-dihydro-7-hydroxymethylnaphthalene + NAD+  1,2-Dihydroxy-7-hydroxymethylnaphthalene + NADH + H+
      R07705 Anthracene-cis-1,2-dihydrodiol + NAD+  1,2-Anthracenediol + NADH + H+
      R09162 cis-4,5-Dihydroxy-4,5-dihydropyrene + NAD+  4,5-Dihydroxypyrene + NADH + H+
      R09183 Benzo[a]pyrene-cis-9,10-dihydrodiol + NAD+  9,10-Dihydroxybenzo[a]pyrene + NADH + H+
    1.3.1.31
      R01689 Butanoic acid + NAD+  2-Butenoate + NADH + H+
      R02252 Phenylpropanoate + NAD+  trans-Cinnamate + NADH + H+
    1.3.1.32
      R02988 3-Oxoadipate + NAD+  2-Maleylacetate + NADH + H+
      R02989 3-Oxoadipate + NADP+  2-Maleylacetate + NADPH + H+
      R05355 2-Chloromaleylacetate + NADH  2-Maleylacetate + NAD+ + Cl-
      R06848 2,5-Dichloro-4-oxohex-2-enedioate + 2 NADH + 2 H+  2-Chloro-3-oxoadipate + Hydrochloric acid + 2 NAD+
      R07781 2-Bromomaleylacetate + NADH + H+  2-Maleylacetate + NAD+ + Bromide
      R09137 2,3,5-Trichloromaleylacetate + 2 NADH + 2 H+  2,4-Dichloro-3-oxoadipate + 2 NAD+ + Hydrochloric acid
      R09138 2,3,5-Trichloromaleylacetate + 2 NADPH + 2 H+  2,4-Dichloro-3-oxoadipate + 2 NADP+ + Hydrochloric acid
      R09223 2-Chloro-5-methylmaleylacetate + NADH + H+  5-Methylmaleylacetate + NAD+ + Hydrochloric acid
      R09224 5-Methylmaleylacetate + NADH + H+  2-Methyl-3-oxoadipate + NAD+
    1.3.1.33
      R03845 Chlorophyllide + NADP+  Protochlorophyllide + NADPH + H+
      R06286 Divinyl chlorophyllide a + NADP+  Divinylprotochlorophyllide + NADPH + H+
    1.3.1.34
      R04319 trans-2,3-Dehydroacyl-CoA + NADP+  (2E,4E)-2,4-Dienoyl-CoA + NADPH + H+
      R12620 trans-2,3-Dehydroacyl-CoA + NADP+  (2E,4Z)-2,4-Dienoyl-CoA + NADPH + H+
    1.3.1.36
      R03860 (19E)-Geissoschizine + NADP+  4,21-Dehydrogeissoschizine + NADPH
    1.3.1.37
      R00387 Acyl-CoA + NADP+  cis-2,3-Dehydroacyl-CoA + NADPH + H+
    1.3.1.38
      R07162 Acyl-CoA + NADP+  trans-2,3-Dehydroacyl-CoA + NADPH + H+
      R01278 Palmitoyl-CoA + NADP+  trans-Hexadec-2-enoyl-CoA + NADPH + H+
      R03776 Octanoyl-CoA + NADP+  trans-Oct-2-enoyl-CoA + NADPH + H+
      R03856 Lauroyl-CoA + NADP+  2-trans-Dodecenoyl-CoA + NADPH + H+
      R03989 Tetradecanoyl-CoA + NADP+  trans-Tetradec-2-enoyl-CoA + NADPH + H+
      R04753 Decanoyl-CoA + NADP+  trans-Dec-2-enoyl-CoA + NADPH + H+
      R06985 trans-Hex-2-enoyl-CoA + NADPH + H+  Hexanoyl-CoA + NADP+
    1.3.1.39
      R01404 Acyl-[acyl-carrier protein] + NADP+  trans-2,3-Dehydroacyl-[acyl-carrier protein] + NADPH + H+
      R04430 Butyryl-[acp] + NADP+  But-2-enoyl-[acyl-carrier protein] + NADPH + H+
      R04725 Dodecanoyl-[acyl-carrier protein] + NADP+  trans-Dodec-2-enoyl-[acp] + NADPH + H+
      R04956 Hexanoyl-[acp] + NADP+  trans-Hex-2-enoyl-[acp] + NADPH + H+
      R04959 Octanoyl-[acp] + NADP+  trans-Oct-2-enoyl-[acp] + NADPH + H+
      R04962 Decanoyl-[acp] + NADP+  trans-Dec-2-enoyl-[acp] + NADPH + H+
      R04967 Tetradecanoyl-[acp] + NADP+  trans-Tetradec-2-enoyl-[acp] + NADPH + H+
      R04970 Hexadecanoyl-[acp] + NADP+  trans-Hexadec-2-enoyl-[acp] + NADPH + H+
    1.3.1.40
      R03463 2,6-Dioxo-6-phenylhexanoate + NADP+  2-Hydroxy-6-oxo-6-phenylhexa-2,4-dienoate + NADPH + H+
    1.3.1.41
      R03787 5,12-Dihydroxanthommatin + NAD+  Xanthommatin + NADH + H+
    1.3.1.42
      R03401 (9S,13S,15Z)-12-Oxo-10,11-dihydrophyto-15-enoate + NADP+  (9S,13S,15Z)-12-Oxophyto-10,15-dienoate + NADPH + H+
      R12992 8-[(1R,2R)-3-Oxo-2-{(Z)-pent-2-enyl}cyclopentyl]octanoate + NADP+  (9R,13R)-12-Oxo-phytodienoic acid + NADPH + H+
    1.3.1.43
      R00732 L-Arogenate + NAD+  L-Tyrosine + CO2 + NADH + H+
    1.3.1.44
      R00384 Acyl-CoA + NAD+  trans-2,3-Dehydroacyl-CoA + NADH + H+
      R01171 Butanoyl-CoA + NAD+  Crotonoyl-CoA + NADH + H+
    1.3.1.45
      R06562 2'-Hydroxyformononetin + NADPH + H+  (-)-Vestitone + NADP+
      R06563 2'-Hydroxybiochanin A + NADPH + H+  Ferreirin + NADP+
      R07747 2',7-Dihydroxy-4',5'-methylenedioxyisoflavone + NADPH + H+  (+)-Sophorol + NADP+
      R07751 2',7-Dihydroxy-4',5'-methylenedioxyisoflavone + NADPH + H+  (-)-Sophorol + NADP+
    1.3.1.46
      R02954 Dihydrobiochanin A + NADP+  Biochanin A + NADPH + H+
    1.3.1.47
      R03882 1,2-Dihydrosantonin + NAD+  alpha-Santonin + NADH + H+
      R03883 1,2-Dihydrosantonin + NADP+  alpha-Santonin + NADPH + H+
    1.3.1.48
      R13041 11alpha-Hydroxy-9,15-dioxoprostanoate + NAD+  (13E)-11alpha-Hydroxy-9,15-dioxoprost-13-enoate + NADH + H+
      R13042 11alpha-Hydroxy-9,15-dioxoprostanoate + NADP+  (13E)-11alpha-Hydroxy-9,15-dioxoprost-13-enoate + NADPH + H+
      R03863 Leukotriene B4 + NAD+  12-Keto-leukotriene B4 + H+ + NADH
      R03864 Leukotriene B4 + NADP+  12-Keto-leukotriene B4 + H+ + NADPH
      R04556 (5Z)-11alpha-Hydroxy-9,15-dioxoprostanoate + NAD+  (5Z,13E)-11alpha-Hydroxy-9,15-dioxoprost-5,13-dienoate + NADH + H+
      R04557 (5Z)-11alpha-Hydroxy-9,15-dioxoprostanoate + NADP+  (5Z,13E)-11alpha-Hydroxy-9,15-dioxoprost-5,13-dienoate + NADPH + H+
    1.3.1.49
      R04151 (+)-cis-3,4-Dihydrophenanthrene-3,4-diol + NAD+  Phenanthrene-3,4-diol + NADH + H+
    1.3.1.51
      R03962 2'-Hydroxydihydrodaidzein + NADP+  2'-Hydroxydaidzein + NADPH + H+
    1.3.1.53
      R01633 (3S,4R)-3,4-Dihydroxycyclohexa-1,5-diene-1,4-dicarboxylate + NAD+  3,4-Dihydroxybenzoate + CO2 + NADH + H+
    1.3.1.54
      R05150 Precorrin 6Y + NADP+  Precorrin 6X + NADPH + H+
    1.3.1.56
      R05239 cis-2,3-Dihydro-2,3-dihydroxybiphenyl + NAD+  Biphenyl-2,3-diol + NADH + H+
      R05241 cis-2,3-Dihydro-2,3-dihydroxy-4'-chlorobiphenyl + NAD+  2,3-Dihydroxy-4'-chlorobiphenyl + NADH + H+
    1.3.1.57
      R05308 Dihydrophloroglucinol + NADP+  Phloroglucinol + NADPH + H+
    1.3.1.58
      R05240 cis-2,3-Dihydroxy-2,3-dihydro-p-cumate + NAD+  2,3-Dihydroxy-p-cumate + NADH + H+
    1.3.1.60
      R05310 cis-1,2-Dihydroxy-1,2-dihydrodibenzothiophene + NAD+  1,2-Dihydroxydibenzothiophene + NADH + H+
    1.3.1.62
      R05311 Pimeloyl-CoA + NAD+  6-Carboxyhex-2-enoyl-CoA + NADH + H+
    1.3.1.64
      R05275 cis-4,5-Dihydroxycyclohexa-1(6),2-diene-1,2-dicarboxylate + NAD+  4,5-Dihydroxyphthalate + NADH + H+
    1.3.1.65
      R05312 5,6-Dihydroxy-3-methyl-2-oxo-1,2,5,6-tetrahydroquinoline + NAD+  5,6-Dihydroxy-3-methyl-2-oxo-1,2-dihydroquinoline + NADH + H+
    1.3.1.66
      R05313 cis-1,2-Dihydro-3-ethylcatechol + NAD+  3-Ethylcatechol + NADH + H+
    1.3.1.67
      R05292 cis-1,2-Dihydroxy-4-methylcyclohexa-3,5-diene-1-carboxylate + NAD+  4-Methylcatechol + CO2 + NADH + H+
      R05293 cis-1,2-Dihydroxy-4-methylcyclohexa-3,5-diene-1-carboxylate + NADP+  4-Methylcatechol + CO2 + NADPH + H+
    1.3.1.68
      R05314 1,2-Dihydroxy-6-methylcyclohexa-3,5-dienecarboxylate + NAD+  2,3-Dihydroxytoluene + NADH + CO2 + H+
    1.3.1.69
      R05702 Dihydrozeatin + NADP+  Zeatin + NADPH + H+
    1.3.1.70
      R05639 14-Demethyllanosterol + NADP+  4,4-Dimethyl-5alpha-cholesta-8,14,24-trien-3beta-ol + NADPH + H+
      R07483 4alpha-Methyl-5alpha-ergosta-8,14,24(28)-trien-3beta-ol + NADPH + H+  4alpha-Methylfecosterol + NADP+
    1.3.1.71
      R05641 Ergosterol + NADP+  Ergosta-5,7,22,24(28)-tetraen-3beta-ol + NADPH + H+
    1.3.1.72
      R05703 Lathosterol + NADP+  5alpha-Cholesta-7,24-dien-3beta-ol + NADPH + H+
      R01457 Cholesterol + NADP+  Desmosterol + H+ + NADPH
      R03689 Lanosterol + NADPH + H+  24,25-Dihydrolanosterol + NADP+
      R07498 Zymosterol + NADPH + H+  5alpha-Cholest-8-en-3beta-ol + NADP+
      R07499 14-Demethyllanosterol + NADPH + H+  4,4-Dimethyl-5alpha-cholesta-8-en-3beta-ol + NADP+
      R07507 7-Dehydrodesmosterol + NADPH + H+  7-Dehydrocholesterol + NADP+
    1.3.1.73
      R05879 17-O-Acetylnorajmaline + NADP+  1,2-Dihydrovomilenine + NADPH + H+
      R13383 (20S)-19,20-Dihydrovomilenine + NADP+  Vomilenine + NADPH + H+
    1.3.1.74
      R07349 n-Alkanal + NAD+  Alk-2-enal + NADH + H+
      R07350 n-Alkanal + NADP+  Alk-2-enal + NADPH + H+
    1.3.1.75
      R06896 Divinylprotochlorophyllide + NADPH + H+  Protochlorophyllide + NADP+
      R06272 Divinyl chlorophyllide a + NADPH + H+  Chlorophyllide + NADP+
    1.3.1.76
      R03947 Precorrin 2 + NAD+  Sirohydrochlorin + NADH + H+
    1.3.1.77
      R07351 (2R,3R)-Flavan-3-ol + 2 NAD+  Anthocyanidin with a 3-hydroxy group + 2 NADH + H+
      R07352 (2R,3R)-Flavan-3-ol + 2 NADP+  Anthocyanidin with a 3-hydroxy group + 2 NADPH + H+
      R06541 (-)-Epiafzelechin + 2 NADP+  Pelargonidin + 2 NADPH + H+
      R06542 (-)-Epicatechin + 2 NADP+  Cyanidin + 2 NADPH + H+
      R06543 (-)-Epigallocatechin + 2 NADP+  Delphinidin + 2 NADPH + H+
    1.3.1.78
      R00733 L-Arogenate + NADP+  L-Tyrosine + CO2 + NADPH + H+
    1.3.1.79
      R00732 L-Arogenate + NAD+  L-Tyrosine + CO2 + NADH + H+
      R00733 L-Arogenate + NADP+  L-Tyrosine + CO2 + NADPH + H+
    1.3.1.81

This hierarchy is Enzymatic Reactions.
KEGG BRITE hierarchy br08201
